Organism: Arabidopsis thaliana
Source: AraCyc PMN 17

Steps:
1. chorismate <=> prephenate (EC 5.4.99.5)
   enzyme: chorismate mutase, encoded by AT5G10870; evidence: PMID 8953244, 10564818. Note: Three genes encoding chorismate mutase exist in Arabidopsis. AtCM1 and CM-3 are the plastidic isoforms, and AtCM2 the cytosolic isoform. The three genes are expressed in different tissues. In addition, AtCM1 is elicitor- and pathogen induced. Enzymatic activities of the three isoforms were demonstrated by complementing an E.coli and a yeast chorismate mutase-deficient strain. The enzymatic activities of AtCM1 and CM-3 are inhibited by phenylalanine and tyrosine, whereas the enzymatic activity of AtCM2 is not affected. Whilst the role of AtCM1 and CM-3 in tyrosine and phenylalanine biosynthesis is sound, the physiological role of AtCM2 is not clear.
   enzyme: chorismate mutase, encoded by AT3G29200; activated by L-tryptophan (allosteric); inhibited by L-phenylalanine (allosteric), L-tyrosine (allosteric); evidence: PMID 8953244, 10564818. Note: Three genes encoding chorismate mutase exist in Arabidopsis. AtCM1 and CM-3 are the plastidic isoforms, and AtCM2 the cytosolic isoform. The three genes are expressed in different tissues. In addition, AtCM1 is elicitor- and pathogen induced. Enzymatic activities of the three isoforms were demonstrated by complementing an E.coli and a yeast chorismate mutase-deficient strain. The enzymatic activities of AtCM1 and CM-3 are inhibited by phenylalanine and tyrosine, whereas the enzymatic activity of AtCM2 is not affected. Whilst the role of AtCM1 and CM-3 in tyrosine and phenylalanine biosynthesis is sound, the physiological role of AtCM2 is not clear.
   enzyme: chorismate mutase, encoded by AT1G69370; activated by L-tryptophan (allosteric); inhibited by L-phenylalanine (allosteric), L-tyrosine (allosteric); evidence: PMID 10564818, 8953244. Note: Three genes encoding chorismate mutase exist in Arabidopsis. AtCM1 and CM-3 are the plastidic isoforms, and AtCM2 the cytosolic isoform. The three genes are expressed in different tissues. In addition, AtCM1 is elicitor- and pathogen induced. Enzymatic activities of the three isoforms were demonstrated by complementing an E.coli and a yeast chorismate mutase-deficient strain. The enzymatic activities of AtCM1 and CM-3 are inhibited by phenylalanine and tyrosine, whereas the enzymatic activity of AtCM2 is not affected. Whilst the role of AtCM1 and CM-3 in tyrosine and phenylalanine biosynthesis is sound, the physiological role of AtCM2 is not clea
2. prephenate + L-aspartate <=> L-arogenate + oxaloacetate (EC 2.6.1.78)
   enzyme: Bifunctional aspartate aminotransferase and glutamate/aspartate-prephenate aminotransferase, encoded by AT2G22250; located in plastid
3. prephenate + L-glutamate <=> L-arogenate + 2-oxoglutarate (EC 2.6.1.79)
   enzyme: prephenate aminotransferase, encoded by AT2G22250; located in plastid
   follows step 1
4. H+ + L-arogenate => CO2 + H2O + L-phenylalanine (EC 4.2.1.91)
   enzyme: arogenate dehydratase, encoded by AT3G07630, AT3G44720, AT1G11790; evidence: PMID 16415218, 17726025. Note: There are six genes in the Arabidopsis genome previously predicted as prephenate dehydratase based on sequence similarity. Warpeha et al.[PMID 16415218] demonstrated that PD1, encoded by one of the six genes, has prephenate dehydratase activity in vitro. However arogenate was not tested as an alternative substrate in that study. Thus it was not clear whether or not prephenate is the preferred substrate. Subsequently, Cho et al.[PMID 17726025] expressed all six genes in E. coli and analyzed enzyme activities of the recombinant proteins. It was shown that three of them (AT2G27820, AT3G44720, At5G22630) lack any detectable activity towards prephenate, and the other three had significantly higher activity with arogenate than prephenate. The catalytic efficiency (Kcat/Km) for arogenate was 98-, 28- and 32-fold higher than that of prephenate when tested with AT1G08250, AT1G11790 and At3G07630, respectively. Consequently all six genes were re-annotated as arogenate dehydratase.
   enzyme: arogenate dehydratase, encoded by AT1G08250; located in chloroplast; evidence: PMID 16415218, 17726025. Note: There are six genes in the Arabidopsis genome previously predicted as prephenate dehydratase based on sequence similarity. Warpeha et al.[PMID 16415218] demonstrated that PD1, encoded by one of the six genes, has prephenate dehydratase activity in vitro. However arogenate was not tested as an alternative substrate in that study. Thus it was not clear whether or not prephenate is the preferred substrate. Subsequently, Cho et al.[PMID 17726025] expressed all six genes in E. coli and analyzed enzyme activities of the recombinant proteins. It was shown that three of them (AT2G27820, AT3G44720, At5G22630) lack any detectable activity towards prephenate, and the other three had significantly higher activity with arogenate than prephenate. The catalytic efficiency (Kcat/Km) for arogenate was 98-, 28- and 32-fold higher than that of prephenate when tested with AT1G08250, AT1G11790 and At3G07630, respectively. Consequently all six genes were re-annotated as arogenate dehydratase.
   enzyme: arogenate dehydratase, encoded by AT2G27820, AT5G22630; evidence: PMID 16415218, 17726025. Note: There are six genes in the Arabidopsis genome previously predicted as prephenate dehydratase based on sequence similarity. Warpeha et al. demonstrated that PD1, encoded by one of the six genes, has prephenate dehydratase activity[PMID 16415218] in vitro. However arogenate was not tested as an alternative substrate in that study. Thus it was not clear whether or not prephenate is the preferred substrate. Subsequently, Cho et al.[PMID 17726025] expressed all six genes in E. coli and analyzed enzyme activities of the recombinant proteins. It was shown that three of them (AT2G27820, AT3G44720, At5G22630) lack any detectable activity towards prephenate, and the other three had significantly higher activity with arogenate than prephenate. The catalytic efficiency (Kcat/Km) for arogenate was 98-, 28- and 32-fold higher than that of prephenate when tested with AT1G08250, AT1G11790 and At3G07630, respectively. Consequently all six genes were re-annotated as arogenate dehydratase.
   follows step 2

Genes (10): CM2, CM1, CM3, AAT, ADT2, ADT6, ADT4, PD1, ADT1, ADT5

The pathway described above is: L-phenylalanine biosynthesis II

Identifier: PWY-3462
Pathway class: L-phenylalanine Biosynthesis
Part of: superpathway of L-phenylalanine and L-tyrosine biosynthesis
References: PMID 3124763, 3463961, 3985619, 17726025, 16415218, 22554242, 20035037

Summary:
Supporting evidence for this pathway in Arabidopsis thaliana col: This pathway is on the list of Common Viridiplantae Pathways (CVP) generated for the COMET project, which includes pathways that are thought to be present in all or most Viridiplantae species including algae. All UPP pathways are automatically imported into databases regardless of Pathologic predictions. Summary from MetaCyc: Phenylalanine is one of the three proteinogenic aromatic amino acids that are produced only in plants and microorganisms. It is a central metabolite, and plants direct up to 30% of the carbon flux from photosynthesis towards its biosynthesis [PMID 22554242]. Moreover, L-phenylalanine is precursor of a plethora of secondary metabolites involved in plant defense (e.g. flavonoids [PMID 11743081, 22404468]), signaling and protection (e.g. isoflavonoids [PMID 12644640, 20921162]), reproduction (e.g. phenylpropanoids and volatiles [PMID 20035037]) and general plant fitness (e.g. vitamin E, plastoquinone, and suberin). The biosynthesis of L-phenylalanine has been known to comprise two major pathways, a plant pathway via L-arogenate, which has been claimed to occur exclusively in plastids (L-phenylalanine biosynthesis II) and the microbial pathway via 3-phenyl-2-oxopropanoate (L-phenylalanine biosynthesis I). The phenylpyruvate route has been confirmed in many microorganisms, including Escherichia coli and yeast, and the two routes have been reported co-exist in many microorganisms. However, compelling evidence suggests that many plants employ only the arogenate route [PMID 3985619, 3463961]. So far the evidence for the phenylpyruvate route in plants is lacking, as EC 4.2.1.51, has never been detected in any plant (for a conflicting view, see L-phenylalanine biosynthesis III (cytosolic, plants)). L-arogenate is the branch-point and the immediate precursor for the synthesis of both L-tyrosine and L-phenylalanine. EC 4.2.1.91, is the key enzyme channeling L-arogenate towards L-phenylalanine synthesis [PMID 3124763]. Its activity is strongly feedback inhibited by the latter.
